The Long (4C-C) Scorpion Toxin (L-ST) Superfamily (TC 8.B.1)
============================================================

Transporter Classification Database family. Class 8: Accessory Factors Involved in Transport; subclass 8.B: Ribosomally synthesized protein/peptide toxins/agonists that target channels and carriers. Superfamily: Defensin Superfamily.

The NaC- L-ST superfamily contains a large number of scorpion-derived peptide toxins. These are tabulated below with descriptions. They include the well-characterized scorpion α- and β-toxins that act on tetrodotoxin-inhibitable, voltage-gated Na+ channels (TC #1.A.1.10). While the α-toxins (e.g., from Buthinea venom) prolong the Na+-inactivation phase of the activated action potential-causing channels, thereby blocking neuronal transmission, the β-toxins (e.g., from Centrurinae sculpturatus venom) affect the Na+-activation phase. These toxins are derived from a variety of scorpions. They can affect both insect and mammalian Na+ channel activities (Tian et al., 2007).

In many cases the details of their toxic actions are known. β-scorpion toxin, for example, targets neurotoxin receptor site 4 in Na+ channels and induces a negative shift in the voltage dependence of activation through a voltage sensor-trapping mechanism (Cestèle et al., 2006). A single organism may produce many of these toxins, some closely related, others more distantly related. This superfamily includes hundreds of sequenced members as revealed by PSI-BLAST searches with six iterations, some of which are reported to be non-toxic. They are usually characterized by four disulfide bridges, but some have three or five.

Among scorpion species, the Buthidae produce the most deadly and painful venoms. A pain-inducing α-toxin (CvIV4) was isolated from the venom of Centruroides vittatus and tested on five Na+ channel isoforms (Rowe et al. 2011). CvIV4 slowed the fast inactivation of Na(v)1.7 (TC# 1.A.1.10.5), a Na+ channel expressed in peripheral pain-pathway neurons (nociceptors), but did not affect the Na(v)1.8-based sodium currents of these neurons (TC# 1.A.1.10.6). CvIV4 also slowed the fast inactivation of Na(v)1.2, Na(v)1.3 and Na(v)1.4. The effects of CvIV4 are similar to Old World α-toxins that target Na(v)1.7 (AahII, BmK MI, LqhIII, OD1), but the primary sequence of CvIV4 is not similar to these toxins. Mutant Na(v)1.7 channels (D1586A and E1589Q, DIV S3-S4 linker) reduced but did not abolish the effects of CvIV4.